Automatic matches of the figure's words to Homo sapiens gene names (unchecked): SLC7A11, SLC3A2, ACSL4, GPX4

Caption: The effect of echinacoside in HepG2 cells. ECH was observed to upregulate the levels of Nrf2 and its downstream HMOX-1, GPX4, and SLC7A11 while inhibiting the expression of ACSL4 in a MASLD cell model. The imbalance of redox reactions in MASLD was regulated through the Nrf2/HMOX-1/SLC7A11/GPX4 pathway, and the massive release of intracellular ROS was inhibited, which protected the mitochondria, inhibited lipid peroxidation of the cell membrane structure, and ultimately inhibited the occurrence of ferroptosis. ECH alleviates MASLD by inhibiting ferroptosis via the Nrf2/HMOX-1 pathway. The schematic diagram was drawn by figdraw
Paper: Echinacoside Alleviates Metabolic Dysfunction-Associated Steatotic Liver Disease by Inhibiting Ferroptosis via Nrf2/HMOX1 Pathway. Yiming Yan, et al. Biomedicines. 2024 Dec;12(12). PMC11726887, F10
Pathway figure: Effect of echinacoside in HepG2 cells
